Pathway figure: Butyrate pathway
Paper: The Butyrogenic and Lactic Bacteria of the Gut Microbiota Determine the Outcome of Allogenic Hematopoietic Cell Transplant. Christian Albert Devaux, et al. Front Microbiol. 2020;11:1642. PMC7387665, F2
Text mining of the figure suggests these Mus musculus genes: Hct, Hc, oh, H2

Caption: The butyrate pathway. Most of the dominant species of human colon microbiota produce acetate during the fermentation of carbohydrates. Acetate, propionate, and butyrate are the main short-chain fatty acids (SCFAs) found in humans. The main pathway for acetate formation is the oxidative decarboxylation of pyruvate leading to the synthesis of an ATP molecule. In the human colon, propionate is mainly produced by the succinate decarboxylation pathway. Propionate is mainly synthesized by the species of the genus Bacteroides, Propionibacterium, and Veillonella. However, the synthesis of propionate via lactate (not shown), could also be important, especially in the case of diets rich in non-digestible oligosides. Clostridium, Eubacterium, Faecalibacterium, Roseburia, and Butyrivibrio have been shown to be capable, in vitro, of producing butyrate by the condensation of two molecules of acetyl-CoA with synthesis of one molecule of ATP. Acetyl-CoA is also the precursor of the synthesis of ethanol, produced in vitro by many species such as those of the genera Bacteroides, Lactobacillus, or Bifidobacterium. Faecalibacterium prauznitzii was found able to use acetate as a source of butyrate. Butyrate is a major metabolite in colonic lumen arising from bacterial fermentation of dietary fiber and has been shown to be a critical mediator of the colonic inflammatory response. Butyrate is a source of energy and it plays a critical role in homeostasis through its ability to counteract inflammation-mediated ulcerative colitis. Patients receiving allo-HCT as treatment for hematologic malignancies and who have an abundance of butyrate-producing bacteria (left) have the highest probability to get reed of carbon-dioxide (GVHD), whereas those with low abundance of butyric acid bacteria (right) are more often faced to GVHD.
